Canto-Encalada2022-FBA of simultaneous degradation of ammonia and pollutants (BioModels BIOMD0000001061): Biosynthesis of unsaturated fatty acids
Organism: Nitrosomonas europaea
1 reaction and 1 gene.
The model assigns no subsystems; reactions are grouped by the KEGG pathway of their KEGG reaction, so a group may be only a fragment of its pathway.

1. 3-hydroxyacyl-[acyl-carrier-protein] dehydratase (n-C18:0), EC 2.3.1.-, 4.2.1.-, 4.2.1.61
   (R)-3-Hydroxyoctadecanoyl-[acyl-carrier protein] => H2O + Trans-octadec-2-enoyl-[acyl-carrier protein]  (cytosol)
   Genes: ALW85_RS08890